# IL13-IL13RA2-TMEM219 complex

Organism: Homo sapiens
Source: CORUM
Cell line: 1HAEo human airway epithelial cells
Purification: anti bait coimmunoprecipitation; bimolecular fluorescence complementation
Reference: PMID 23972995

TMEM219 facilitates IL-13-IL-13Ralpha2 binding and thus contributes to the decoy function attributed to IL-13Ralpha2.

Subunits (3):
- IL13 (interleukin 13): Interleukin-13
- IL13RA2 (interleukin 13 receptor subunit alpha 2): Interleukin-13 receptor subunit alpha-2
- TMEM219 (transmembrane protein 219): Insulin-like growth factor-binding protein 3 receptor

Synonyms: IL-13-IL-13Ralpha2-TMEM219 complex
Functions: regulation of cytokine-mediated signaling pathway; interleukin-13-mediated signaling pathway; response to interleukin-13; regulation of inflammatory response; regulation of immune response; regulation of apoptotic signaling pathway
